Nitrobenzene degradation pathway (EAWAG Biocatalysis/Biodegradation Database)

Pseudomonas pseudoalcaligenes JS45 can grow with nitrobenzene as the sole source of carbon, nitrogen, and energy. The strategy the bacterium uses in this pathway is to reduce the nitroaromatic first to make it more susceptible to degradation by a dioxygenase reaction. The last compound shown in this branch of the pathway, 2-aminomuconic semialdehyde, disappears from cell extracts in a NAD+-dependent reaction (Nishino and Spain, 1993).
Comamonas sp. JS765 can also use nitrobenzene as the sole source of carbon, nitrogen, and energy. It inserts dioxygen directly into nitrobenzene, with concomitant reduction of the substrate to form catechol (Nishino and Spain (1995) Applied and Environmental Microbiology 61:2308-2313). Aniline also is degraded to catechol in a similar manner by Delftia sp. AN3 (Liu et al., 2002), and this reaction, catalyzed by aniline dioxygenase, has been added to the nitrobenzene pathway. Rhodococcus erythropolis AN-13, Pseudomonas putida mt-2, Moraxella sp. strain G., and Hydrogenophaga palleronii S5 can also carry out this reaction (Takenaka et al., 2003).
Organisms known to start this pathway: Brevibacterium fuscum; Delftia sp. AN3; Hydrogenophaga palleronii S5; Moraxella sp. G; Pseudomonas pseudoalcaligenes JS45; Pseudomonas putida mt-2; Rhodococcus erythropolis AN-13; Trichosporon cutaneum.

Reactions in order from the starting compound:
1. Nitrobenzene ([O-][N+](=O)c1ccccc1) + NADPH => Nitrosobenzene (O=Nc1ccccc1) + NADP+ + OH-; catalysed by nitrobenzene nitroreductase (EC 1.7.1.-); reference: Somerville CC, Nishino SF, Spain JC. J Bacteriol (1995) 177(13): 3837-42.
2. Nitrobenzene ([O-][N+](=O)c1ccccc1) + NADH + O2 => Catechol (Oc1ccccc1O) + NAD+ + NO2-; catalysed by nitrobenzene dioxygenase (EC 1.14.12.-); rule bt0042: 1-Nitro-2-unsubstituted aromatic to vic-Dihydroxyaromatic; reference: Nishino SF, Spain JC. Appl Environ Microbiol (1995) 61(6): 2308-13.
3. Aniline (Nc1ccccc1) + O2 + 2H+ + NADH => Catechol (Oc1ccccc1O) + NAD+ + NH4+; catalysed by aniline dioxygenase (EC 1.14.12.-); via [1-Amino-2-hydro-cis-1,2-dihydroxybenzene]; rule bt0065: 1-Amino-2-unsubstituted aromatic to vic-Dihydroxyaromatic + Amine; reference: Liu Z, Yang H, Huang Z, Zhou P, Liu SJ. Appl Microbiol Biotechnol (2002) 58(5): 679-82.
4. Nitrosobenzene (O=Nc1ccccc1) + NADPH + H+ => Hydroxylaminobenzene (ONc1ccccc1) + NADP+; catalysed by nitrobenzene nitroreductase (EC 1.7.1.-); rule bt0034: Nitroso to Hydroxylamine; reference: Somerville CC, Nishino SF, Spain JC. J Bacteriol (1995) 177(13): 3837-42.
5. Catechol (Oc1ccccc1O) + O2 => 2-Hydroxy-cis,cis-muconate semialdehyde (O\C(=C\C=C/C=O)C([O-])=O) + H+; catalysed by catechol 2,3-dioxygenase (EC 1.13.11.2); rule bt0008: vic-Dihydroxybenzenoid to extradiol ring cleavage; reference: Cerdan P, Wasserfallen A, Rekik M, Timmis KN, Harayama S. J Bacteriol (1994) 176(19): 6074-81.
6. Catechol (Oc1ccccc1O) + O2 => cis,cis-Muconate ([O-]C(=O)\C=C/C=C\C([O-])=O) + 2H+; catalysed by catechol 1,2-dioxygenase (EC 1.13.11.1); rule bt0254: vic-Dihydroxyaromatic to intradiol ring cleavage; reference: Ngai KL, Neidle EL, Ornston LN. Methods Enzymol (1990) 188: 122-6.
7. Hydroxylaminobenzene (ONc1ccccc1) => 2-Aminophenol (Nc1ccccc1O); catalysed by hydroxylaminobenzene mutase (EC 5.4.4.1); rule bt0037: 1-Hydroxylamino, 2-unsubstituted benzenoid to 1-Amino-2-hydroxybenzenoid; reference: Nishino SF, Spain JC. Appl Environ Microbiol (1993) 59(8): 2520-5.
8. 2-Hydroxy-cis,cis-muconate semialdehyde (O\C(=C\C=C/C=O)C([O-])=O) + H2O => cis-2-Hydroxypenta-2,4-dienoate (O\C(=C\C=C)C([O-])=O) + Formate ([O-]C=O) + H+; catalysed by 2-hydroxymuconate semialdehyde hydrolase (EC 3.7.1.9); rule bt0040: 1-Aldo/keto-2,4-diene-5-ol to Carboxylate + 1-ene-4-one; reference: Nishino SF, Spain JC. Appl Environ Microbiol (1995) 61(6): 2308-13.
9. 2-Aminophenol (Nc1ccccc1O) + O2 => 2-Aminomuconate semialdehyde (N\C(=C\C=C/C=O)C([O-])=O) + H+; catalysed by 2-aminophenol 1,6-dioxygenase (EC 1.13.11.-); rule bt0041: 1-Amino-2-hydroxy-3-unsubstituted benzenoid to distal extradiol ring cleavage; reference: Lendenmann U, Spain JC. J Bacteriol (1996) 178(21): 6227-32.

Text map:
       Nitrobenzene                                    Nitrobenzene
Pseudomonas pseudoalcaligenes                          Comomonas sp.
           JS45                          Aniline           JS765
             | nitrobenzene          Delftia sp. AN3         | nitrobenzene
             | nitroreductase           and others           | 1,2-dioxygenase
             |                              |                |
             v                              |                v                              from the
      Nitrosobenzene                        +----------> Catechol  <------ NAPH, BENZ2, HCH, ABZ2, PPC, PBA, ANT2, VAN
             |                                aniline        |                              pathways
             |                              dioxygenase      |
             | nitrobenzene                                  |
             | nitroreductase                                |------------------------+
             |                                               |                        |
             v                                               | catechol               | catechol
   Hydroxylaminobenzene                                      | 2,3-dioxygenase        | 1,2-dioxygenase
             |                                               |                        |
             | hydroxyl-                                     v                        v
             | aminobenzene                           2-Hydroxymuconic         cis,cis-Muconate
             | mutase                                   semialdehyde                  |
             |                                               |                        |
             v                                               | 2-hydroxymuconate      |
       2-Aminophenol                                         | semialdehyde           |
             |                                               | hydrolase              |
             | 2-aminophenol                                 v                        v
             | 1,6-dioxygenase                        cis-2-Hydroxy-            Intermediary
             |                                      penta-2,4-dienoate           Metabolism
             v                                               |                     (KEGG)
2-Aminomuconic semialdehyde                                  | 2-oxopent-
             |                                               | 4-enoate
             |                                               | hydratase
             |                                               v
             |                                          4-Hydroxy-
             |                                        2-oxovalerate
             v                                               |
       Intermediary                                          | 4-hydroxy-
        Metabolism                                           | 2-oxo-
          (KEGG)                                             | valerate
                                                             | aldolase
                                                             |------------------------+
                                                             |                        |
                                                             v                        v
                                                         Pyruvate               Acetaldehyde
                                                             |                        |
                                                             |                        |
                                                             |                        |
                                                             v                        v
                                                       Intermediary             Intermediary
                                                        Metabolism               Metabolism
                                                          (KEGG)                   (KEGG)